Pathway figure: Simplified diagram of the kynurenine pathway of tryptophan catabolism
Paper: Quinolinate as a Marker for Kynurenine Metabolite Formation and the Unresolved Question of NAD+ Synthesis During Inflammation and Infection. John R. Moffett, et al. Front Immunol. 2020;11:31. PMC7047773, F1
Text mining of the figure suggests these Homo sapiens genes: TDO2, IDO1, ACMSD, QPRT

Caption: Simplified diagram of the kynurenine pathway of tryptophan catabolism. Most cell types can initiate the kynurenine pathway via either TDO or IDO to produce kynurenine (initial segment of tryptophan metabolism). Hepatocytes have the full complement of enzymes to either produce NAD+ or fully oxidize tryptophan to CO2. Numerous cell types, including many of the immune system, express the enzymes through the NAD+ synthetic branch. However, in order for Quin to build up in some immune cells during an immune response, the activities of the enzymes aminocarboxymuconate semialdehyde decarboxylase (ACMSD) and quinolinate phosphoribosyltransferase (QPRT) must be restricted to slow further metabolism to either NAD+ or oxidation to CO2. The fate of stockpiled Quin in those immune cells remains uncertain, but it is likely that both NAD+synthesis and oxidation to yield energy are employed by various cells of the immune system during an immune response. Also, these cells may be releasing upstream metabolites. As such, upregulation of QPRT activity (red arrow) would be the rate-limiting factor for further metabolism to NAD+ when needed, and we propose this branch is predominantly utilized in cells of the immune system following IDO activation. In contrast, the activity of ACMSD would control the oxidative branch throughput for energy derivation. The three primary functions of IDO activation are (1) the extra-hepatic production of kynurenine, which is released for uptake by cells of the immune system thus diverting tryptophan metabolism to the immune system, (2) the production of NAD+ in cells of the immune system for the PARP reaction to DNA damage and other critical functions in immune cells, and (3) the production and release of immune modulating metabolites to regulate the immune response, especially T cell responsiveness. NMNAT, nicotinamide mononucleotide adenylyltransferase; NADSYN1, NAD synthetase 1.
